Ligand: LUNA18
Type: peptide

Targets:
- KRAS [KRAS] (inhibitor, inhibition; pKd 10.4; human; PMID 37463267)
- KRAS [KRAS] (inhibitor, inhibition; pIC50 8.9; human; PMID 37463267)